C1a-C1b:*-P1b:C6a-C6a
KEGG reaction class RC01309 (atom-type changes at the reaction centre, the different atoms and the matched atoms)

[Substrate-product pairs]
Acetate / Phosphonoacetate

[Reactions]
Phosphonoacetate + H2O <=> Acetate + Orthophosphate (R00318)

[Pathways]
Phosphonate and phosphinate metabolism (rn00440)
Metabolic pathways (rn01100)
Microbial metabolism in diverse environments (rn01120)

[Orthologs]
phosphonoacetate hydrolase [EC:3.11.1.2] (K19670)
